Pathway: coenzyme A biosynthesis
Organism: Clostridium botulinum (strain Alaska E43 / Type E3)

Class: Cofactor biosynthesis

Sub-pathway: CoA from (R)-pantothenate
Step 1 of 5: Type III pantothenate kinase, gene coaX (CLH_0167), UniProt B2UXU6, EC 2.7.1.33
  (R)-pantothenate + ATP = (R)-4'-phosphopantothenate + ADP + H(+) [RHEA:16373]
  Cofactors: NH4(+), K(+)
  Location: Cytoplasm
  Function: Catalyzes the phosphorylation of pantothenate (Pan), the first step in CoA biosynthesis.
  Evidence for the pathway: by sequence model
Step 4 of 5: Phosphopantetheine adenylyltransferase, gene coaD (CLH_1181), UniProt B2V4C6, EC 2.7.7.3
  (R)-4'-phosphopantetheine + ATP + H(+) = 3'-dephospho-CoA + diphosphate [RHEA:19801]
  Cofactors: Mg(2+)
  Location: Cytoplasm
  Function: Reversibly transfers an adenylyl group from ATP to 4'-phosphopantetheine, yielding dephospho-CoA (dPCoA) and pyrophosphate.
  Evidence for the pathway: by sequence model
